Reaction: D-myo-inositol (2,3,4) trisphosphate + 4 H(+) + H2O = 1D-myo-inositol 2,4-bisphosphate + phosphate
Mass and charge balanced.
Compounds:
- D-myo-inositol (2,3,4) trisphosphate (MNXM11290; metacycM:CPD-6782), C6H9O15P3, charge -6, SMILES O=P([O-])([O-])O[C@@H]1[C@@H](OP(=O)([O-])[O-])[C@H](O)[C@@H](O)[C@H](O)[C@@H]1OP(=O)([O-])[O-]
- H(+) (MNXM1; mnx:PROTON), H, charge 1, SMILES [H+]
- H2O (WATER; mnx:WATER), H2O, charge 0, SMILES [H]O[H]
- 1D-myo-inositol 2,4-bisphosphate (MNXM11291; chebi:133416), C6H14O12P2, charge 0, SMILES O=P(O)(O)O[C@@H]1[C@@H](O)[C@@H](OP(=O)(O)O)[C@@H](O)[C@H](O)[C@H]1O
- phosphate (MNXM9; chebi:43474), HO4P, charge -2, SMILES [H]OP(=O)([O-])[O-]

The same reaction in each source database:
- MetaCyc: D-myo-inositol (2,3,4) trisphosphate + H2O => D-myo-inositol (2,4) bisphosphate + phosphate
- ModelSEED: H2O + 1D-myo-inositol (2,3,4) trisphosphate = Phosphate + 1D-myo-inositol (2,4) bisphosphate

Names: RXN-7304.c; RXN-7304; reac_928; multiple inositol-polyphosphate phosphatase
EC numbers: 3.1.3.62 (multiple inositol-polyphosphate phosphatase)
Source identifiers: MetaCyc RXN-7304, ModelSEED rxn24282, ModelSEED rxn30902
MetaNetX MNXR121934
